Hydrocortisone
Oryzias latipes, Comparative Toxicogenomics Database, MeSH D006854

Hydrocortisone results in increased expression of mRNA:
- NR3C2 (PMID 25056680)
